PNPLA1 mutation
KEGG variant 285848v1, Homo sapiens
Type: Loss of function
Gene: PNPLA1  omega-hydroxyceramide transacylase isoform 3

[Variations]
* mutations; OmimVar: 612121

[Networks]
* Cornified envelope formation (nt06545)

[Diseases]
* Autosomal recessive congenital ichthyosis (H00734)

[References]
* Grall A et al. PNPLA1 mutations cause autosomal recessive congenital ichthyosis in golden retriever dogs and humans. Nat Genet 44:140-7 (2012) doi:10.1038/ng.1056
